MNXR176423: RXN-12438.c

Reaction: Lecithin (MNXM1107699) + Fatty-Acids (MNXM728578) = 2-Acylglycero-Phosphocholines (MNXM478419) + H2O (WATER)
Not balanced or not checked.
Compounds:
- Lecithin (MNXM1107699; seedM:cpd11624), C10H18NO8P*2, charge 0, SMILES [*]C(=O)OCC(COP(=O)([O-])OCC[N+](C)(C)C)OC([*])=O
- Fatty-Acids (MNXM728578; seedM:cpd27058), CHO2*, charge 0, SMILES [*]C(=O)O[H]
- 2-Acylglycero-Phosphocholines (MNXM478419; seedM:cpd21856), C9H19NO7P*, charge 0, SMILES [*]C(=O)O[C@H](CO)COP(=O)([O-])OCC[N+](C)(C)C
- H2O (WATER; mnx:WATER), H2O, charge 0, SMILES [H]O[H]
EC numbers: 3.1.1.-

The same reaction in each source database:
- ModelSEED rxn22906 (RXN-12438.c): H2O + 2-Acylglycero-Phosphocholines = Lecithin + Fatty-Acids
